Relations of Homo sapiens LINC02757 in Comparative Toxicogenomics Database, through Pathway Commons

LINC02757 is affected by S-(1,2-dichlorovinyl)-L-cysteine [PMID 35811015]; gold molecular entity [PMID 34973136]; lipopolysaccharide [PMID 35811015].